2,3,5-trimethyl-6-(12-hydroxy-5,10-dodecadiynyl)-1,4-benzoquinone
Danio rerio, Comparative Toxicogenomics Database, MeSH C036837

Effects on cell and tissue processes:
- 2,3,5-trimethyl-6-(12-hydroxy-5,10-dodecadiynyl)-1,4-benzoquinone promotes the reaction [(3R)-((2,3-dihydro-5-methyl-3-((4-morpholinyl)methyl)pyrrolo-(1,2,3-de)-1,4-benzoxazin-6-yl)(1-naphthalenyl))methanone analog results in decreased leukocyte migration], in Embryo, Nonmammalian (PMID 23539630)
- 2,3,5-trimethyl-6-(12-hydroxy-5,10-dodecadiynyl)-1,4-benzoquinone promotes the reaction [JHW 015 results in decreased leukocyte migration], in Embryo, Nonmammalian (PMID 23539630)
- 2,3,5-trimethyl-6-(12-hydroxy-5,10-dodecadiynyl)-1,4-benzoquinone results in decreased leukocyte migration, in Embryo, Nonmammalian (PMID 23539630)
- (3R)-((2,3-dihydro-5-methyl-3-((4-morpholinyl)methyl)pyrrolo-(1,2,3-de)-1,4-benzoxazin-6-yl)(1-naphthalenyl))methanone analog promotes the reaction [2,3,5-trimethyl-6-(12-hydroxy-5,10-dodecadiynyl)-1,4-benzoquinone results in decreased leukocyte migration], in Embryo, Nonmammalian (PMID 23539630)
- JHW 015 promotes the reaction [2,3,5-trimethyl-6-(12-hydroxy-5,10-dodecadiynyl)-1,4-benzoquinone results in decreased leukocyte migration], in Embryo, Nonmammalian (PMID 23539630)
